Biotin synthase, mitochondrial (BIO2, YGR286C, UniProt P32451)

Organism: Saccharomyces cerevisiae S288C
EC: 2.8.1.6
Location: Mitochondrion
General function: Involved in catalytic activity
Specific function: Dethiobiotin + sulfur + 2 S-adenosyl-L- methionine = biotin + 2 L-methionine + 2 5'-deoxyadenosine

Reactions
polysulfur + Dethiobiotin <=> Biotin + hydron [cytoplasm] (PMID 18846089)
Dethiobiotin + S-Adenosyl-L-methionine + Reduced ferredoxin + a sulfurated [sulfur carrier] => Biotin + L-Methionine + 5'-Deoxyadenosine + an unsulfurated [sulfur carrier] + Oxidized ferredoxin

Pathways
Biotin Biosynthesis (PW002380); Biotin metabolism (ec00780)

Metabolites
Dethiobiotin; Sulfide; 5'-Deoxyadenosine; Biotin; S-Adenosylmethionine; L-Methionine; S-Adenosyl-L-methionine; hydron

Gene Ontology
Function: iron-sulfur cluster binding; transferase activity, transferring sulfur-containing groups; sulfurtransferase activity; biotin synthase activity; catalytic activity; transferase activity; binding; metal cluster binding
Process: small molecule metabolic process; cofactor metabolic process; vitamin metabolic process; water-soluble vitamin metabolic process; biotin metabolic process; biotin biosynthetic process; metabolic process; cellular metabolic process

References
PMID 8117110, PMID 9090054, PMID 9169869, PMID 14562095, PMID 14562106